TP53 (tumor protein p53) (part 2 of 2)
Homo sapiens, OmniPath curated transcription factor targets

Targets, with the resources that list them, continued:
- GC: CollecTRI, DoRothEA, ExTRI, TRRUST; PMID 19244234, 8642300
- RB1: CollecTRI, DoRothEA, DoRothEA-A, DoRothEA-reviews, ExTRI, FANTOM4, GEREDB, HTRI, HTRIdb, NTNU.Curated, ORegAnno, RegNetwork, TFactS, TRED, TRRUST; PMID 10029406, 11121443, 11244564, 11818069, 11850820, 12444079, 12749855, 15618023 and 13 more
- BAX (BCL2 associated X, apoptosis regulator): ARACNe-GTEx, CollecTRI, DoRothEA, DoRothEA-A, DoRothEA-reviews, ExTRI, GOA, HTRI, HTRIdb, IntAct, KEGG, KEGG-MEDICUS, NTNU.Curated, ORegAnno, PAZAR, ReMap, RegNetwork, SIGNOR, TFactS, TRED, TRRUST; PMID 10094833, 10101800, 10400708, 10510469, 10559267, 10566557, 10744634, 10777477 and 62 more
- CD82 (CD82 molecule): ARACNe-GTEx, CollecTRI, DoRothEA, DoRothEA-A, DoRothEA-reviews, ExTRI, HOCOMOCO, HTRI, HTRIdb, KEGG, RegNetwork, TRED, TRRUST; PMID 10828889, 11895916, 12474542, 12527206, 12806379, 15580298, 9736732
- NHLH2: CollecTRI, DoRothEA, DoRothEA-A, PAZAR, RegNetwork, TRED; PMID 21394211
- KCP: KEGG
- MAEL: DoRothEA, PAZAR; PMID 21394211
- LRRIQ3: DoRothEA, PAZAR; PMID 21394211
- FUCA1: DoRothEA, PAZAR; PMID 21394211
- CDCA8: ARACNe-GTEx, CollecTRI, DoRothEA, HTRI, HTRIdb; PMID 16980608
- BBC3: CollecTRI, DoRothEA, DoRothEA-A, DoRothEA-reviews, ExTRI, HOCOMOCO, HTRI, HTRIdb, IntAct, JASPAR, KEGG, KEGG-MEDICUS, NTNU.Curated, PAZAR, ReMap, RegNetwork, SIGNOR, TFactS, TRED, TRRUST; PMID 11463391, 11463392, 11572983, 11756653, 12384701, 14665630, 15007388, 15489892 and 23 more
- APAF1: CollecTRI, DoRothEA, DoRothEA-reviews, ExTRI, HOCOMOCO, JASPAR, KEGG, NTNU.Curated, RegNetwork, TFactS, TRED, TRRUST; PMID 11389439, 11559530, 11591730, 11896574, 12883670, 15077176, 15972851, 17043642 and 1 more
- BID: CollecTRI, DoRothEA, DoRothEA-A, DoRothEA-reviews, ExTRI, KEGG, SIGNOR; PMID 12402042, 16151013, 18574470, 18431400
- SNX7: DoRothEA, PAZAR; PMID 21394211
- IER3: CollecTRI, DoRothEA, DoRothEA-A, ExTRI, GEREDB, HTRI, HTRIdb, JASPAR, NTNU.Curated, RegNetwork, TRED, TRRUST; PMID 11844788, 12360408
- DNM3: DoRothEA, PAZAR; PMID 21394211
- H3C3: CollecTRI, DoRothEA, HTRI, HTRIdb; PMID 16980608
- RCC2: ARACNe-GTEx, DoRothEA, PAZAR, ReMap; PMID 21394211
- NOTCH2: DoRothEA, PAZAR; PMID 21394211
- KAT2B: CollecTRI, DoRothEA, DoRothEA-A, ExTRI, HTRI, HTRIdb, PAZAR; PMID 14614455, 15153330, 17293853, 17611664, 18945670, 20094059, 9266967
- STAT3: CollecTRI, DoRothEA, ExTRI, RegNetwork, TRED, TRRUST; PMID 11809683, 18769160
- FGGY: DoRothEA, PAZAR, ReMap; PMID 21394211
- TCEA3: DoRothEA, PAZAR; PMID 21394211
- NPL: DoRothEA, PAZAR; PMID 21394211
- TSPAN1 (tetraspanin 1): DoRothEA, PAZAR; PMID 21394211
- ZSCAN25: CollecTRI, DoRothEA, HTRI, HTRIdb; PMID 16980608
- ALKBH2: ARACNe-GTEx, CollecTRI, DoRothEA, TRRUST; PMID 20661249
- ATF3: CollecTRI, DoRothEA, DoRothEA-A, DoRothEA-reviews, ExTRI, FANTOM4, HTRI, HTRIdb, PAZAR, ReMap, RegNetwork, TRED, TRRUST; PMID 12372430, 12386811, 17108111, 21394211, 21927023
- TM2D1 (TM2 domain containing 1): DoRothEA, PAZAR; PMID 21394211
- WDR47: DoRothEA, PAZAR; PMID 21394211
- C1orf105: DoRothEA, PAZAR; PMID 21394211
- DISP1: DoRothEA, PAZAR; PMID 21394211
- HFM1: CollecTRI, DoRothEA, ExTRI, PAZAR; PMID 11319235, 15674334, 21394211
- CAPZA1: ARACNe-GTEx, DoRothEA, PAZAR; PMID 21394211
- HAMP: CollecTRI, DoRothEA, ExTRI, HTRI, HTRIdb; PMID 17593032
- ANKRD13C: DoRothEA, PAZAR; PMID 21394211
- NKX3-1: CollecTRI, DoRothEA, ExTRI, GEREDB, TRRUST; PMID 17202838
- RGS8: DoRothEA, PAZAR; PMID 21394211
- NFKB1: ARACNe-GTEx, CollecTRI, DoRothEA, ExTRI, TRRUST; PMID 15988033, 8247545
- KCNN3: DoRothEA, PAZAR, ReMap; PMID 21394211
- CABLES1: CollecTRI, DoRothEA, RegNetwork, TRED, TRRUST; PMID 11706030
- MOV10: DoRothEA, PAZAR; PMID 21394211
- PCNA: ARACNe-GTEx, CollecTRI, DoRothEA, DoRothEA-A, DoRothEA-reviews, ExTRI, HTRI, HTRIdb, JASPAR, PAZAR, ReMap, RegNetwork, TFactS, TRED; PMID 10321841, 10516009, 10618724, 10910968, 11032828, 11313928, 12217864, 12384701 and 17 more
- ZFP37 (ZFP37 zinc finger protein): CollecTRI, DoRothEA, HTRI, HTRIdb; PMID 16980608
- SLC44A5: DoRothEA, PAZAR; PMID 21394211
- CCNA1: CollecTRI, DoRothEA, ExTRI, GEREDB, RegNetwork, TFactS, TRED, TRRUST; PMID 15456866, 17530187
- PLK3: CollecTRI, DoRothEA, DoRothEA-A, DoRothEA-reviews, JASPAR, PAZAR, ReMap, RegNetwork, TRED, TRRUST; PMID 16581545, 21394211
- NEGR1: DoRothEA, PAZAR; PMID 21394211
- TAFA3: DoRothEA, PAZAR; PMID 21394211
- SLC6A6: CollecTRI, DoRothEA, ExTRI, GEREDB, PAZAR, ReMap, TRRUST; PMID 12163498, 15942793, 16734743, 20804603
- BTG3: CollecTRI, DoRothEA, ExTRI, NTNU.Curated, PAZAR, TRRUST; PMID 17690688, 18590053
- MAP4 (microtubule associated protein 4): CollecTRI, DoRothEA, ExTRI, GEREDB, RegNetwork, TFactS, TRED, TRRUST; PMID 10446979, 10521394, 10990460, 19411072, 8956998
- LCE5A: DoRothEA, PAZAR; PMID 21394211
- OSBPL9: DoRothEA, PAZAR; PMID 21394211
- GRIK3 (glutamate ionotropic receptor kainate type subunit 3): DoRothEA, PAZAR; PMID 21394211
- ANKRD1: CollecTRI, DoRothEA, ExTRI, TRRUST; PMID 20599664, 22016770
- XPR1: DoRothEA, PAZAR; PMID 21394211
- SCFD2 (sec1 family domain containing 2): ARACNe-GTEx, CollecTRI, DoRothEA, HTRI, HTRIdb; PMID 16980608
- SIAH1: CollecTRI, DoRothEA, DoRothEA-A, ExTRI, GEREDB, KEGG, RegNetwork, SIGNOR, TRED, TRRUST; PMID 11852084, 14985507, 20421190, 20181957
- SPZ1 (spermatogenic leucine zipper 1): KEGG
- WARS2: DoRothEA, PAZAR; PMID 21394211
- PTPA: ARACNe-GTEx, CollecTRI, DoRothEA, GEREDB, RegNetwork, TFactS, TRED, TRRUST; PMID 10787423
- CASP3: CollecTRI, DoRothEA, ExTRI, GEREDB, RegNetwork, TRED, TRRUST; PMID 10893263, 15578696, 17363498, 18064040, 21859835, 22154326, 22178888, 23527225 and 2 more
- ANKRD11: CollecTRI, DoRothEA, PAZAR, ReMap, SIGNOR; PMID 18840648
- FUBP1: DoRothEA, PAZAR; PMID 21394211
- NBPF1: DoRothEA, PAZAR; PMID 21394211
- FAS: CollecTRI, DoRothEA, DoRothEA-A, DoRothEA-reviews, ExTRI, HOCOMOCO, JASPAR, KEGG, KEGG-MEDICUS, NTNU.Curated, ORegAnno, PAZAR, RegNetwork, SIGNOR, TFactS, TRED, TRRUST; PMID 10101800, 11103825, 11313989, 12447615, 12788915, 12944915, 12963547, 14719118 and 9 more
- PLK1: CollecTRI, DoRothEA, ExTRI, GEREDB, NTNU.Curated, RegNetwork, TFactS, TRED, TRRUST; PMID 15016801, 15024021, 16369493, 17172872, 17981789, 19713933, 20962589, 22184120 and 4 more
- GMPS: CollecTRI, SIGNOR; PMID 27939741
- EDN2: CollecTRI, DoRothEA, DoRothEA-A, DoRothEA-reviews, PAZAR, ReMap; PMID 18431400, 21394211
- NTPCR: DoRothEA, PAZAR; PMID 21394211
- NRDC: DoRothEA, PAZAR; PMID 21394211
- PALMD: DoRothEA, PAZAR; PMID 21394211
- RRM2B: CollecTRI, DoRothEA, DoRothEA-reviews, ExTRI, IntAct, KEGG, PAZAR, ReMap, RegNetwork, TFactS, TRED, TRRUST; PMID 10716435, 10980602, 15856024, 17658469, 18474260, 19837670
- TNFRSF10A: CollecTRI, DoRothEA, DoRothEA-A, DoRothEA-reviews, ExTRI, HTRI, HTRIdb, KEGG, RegNetwork, TFactS, TRED, TRRUST; PMID 11313989, 15289308
- RAB3GAP2: DoRothEA, PAZAR; PMID 21394211
- ATOSB: CollecTRI, DoRothEA, HTRI, HTRIdb; PMID 16980608
- CCND1: CollecTRI, DoRothEA, ExTRI, NTNU.Curated, PAZAR, RegNetwork, TRED, TRRUST; PMID 10082575, 10669755, 11798189, 12808109, 15205322, 16061648, 17942917, 18769160 and 8 more
- MGA: CollecTRI, DoRothEA, HTRI, HTRIdb; PMID 16980608
- CHI3L2: DoRothEA, PAZAR; PMID 21394211
- AFP: CollecTRI, DoRothEA, ExTRI, RegNetwork, SIGNOR, TFactS, TRED, TRRUST; PMID 11572852, 11798803, 11891535, 14522900, 15657445, 15743813, 16203738, 18212064 and 2 more
- PTPRF: DoRothEA, PAZAR, ReMap; PMID 21394211
- FLT1: CollecTRI, DoRothEA, ExTRI, HOCOMOCO, NTNU.Curated, TRRUST; PMID 16432214, 17242190, 20080630, 20422012
- ID2: CollecTRI, DoRothEA, ExTRI, NTNU.Curated, TRRUST; PMID 16557594, 18701504, 21608079
- SCGB1D2: DoRothEA, ORegAnno; PMID 15843459
- PIAS3: CollecTRI, DoRothEA, ExTRI, RegNetwork, TRED, TRRUST; PMID 11877452, 24584189
- AKT1: CollecTRI, DoRothEA, ExTRI, RegNetwork, TRED, TRRUST; PMID 12485897, 18661553, 19763735
- PTEN: CollecTRI, DoRothEA, DoRothEA-reviews, ExTRI, KEGG, RegNetwork, TFactS, TRED, TRRUST; PMID 11545734, 12839924, 12917634, 14984207, 15843377, 17344317, 18172008, 19079342 and 4 more
- SLC12A9: KEGG
- PSRC1: CollecTRI, DoRothEA, ExTRI, HTRI, HTRIdb; PMID 12082536, 18291097
- EZH2: CollecTRI, DoRothEA, ExTRI, GEREDB, RegNetwork, TFactS, TRED, TRRUST; PMID 15208672, 21165554
- MMP1: CollecTRI, DoRothEA, ExTRI, GEREDB, TRRUST; PMID 10206959, 11850838, 12430174, 15108353, 18557930, 18625714, 21056989
- CHEK1: CollecTRI, DoRothEA, ExTRI, NTNU.Curated, RegNetwork, TFactS, TRED, TRRUST; PMID 11152453, 11158294, 15016801, 18632613, 18753293, 19395378, 19435816, 20190799 and 1 more
- MIER1: DoRothEA, PAZAR; PMID 21394211
- CCNB1: CollecTRI, DoRothEA, ExTRI, GEREDB, RegNetwork, TRED, TRRUST; PMID 10051609, 11071927, 11162602, 11313928, 11522645, 11892838, 12379461, 12874009 and 6 more
- PLAGL1: CollecTRI, DoRothEA, DoRothEA-reviews, TRRUST; PMID 11896574
- HS2ST1: DoRothEA, PAZAR; PMID 21394211
- PDGFRB: CollecTRI, DoRothEA, DoRothEA-A, ExTRI, HTRI, HTRIdb, PAZAR, ReMap, TRRUST; PMID 18697203, 19763735, 19952113
- AIFM2: CollecTRI, DoRothEA, DoRothEA-A, DoRothEA-reviews, ExTRI, HTRI, HTRIdb, KEGG, RegNetwork, SIGNOR, TFactS, TRED; PMID 12135761, 15273740
- DUSP5: CollecTRI, DoRothEA, DoRothEA-A, DoRothEA-reviews, ExTRI, GEREDB, HTRI, HTRIdb; PMID 12944906
- PHLDA3: CollecTRI, DoRothEA, JASPAR, PAZAR, ReMap, TFactS; PMID 21394211
- PTTG1 (PTTG1 regulator of sister chromatid separation, securin): CollecTRI, DoRothEA, ExTRI, NTNU.Curated, RegNetwork, TRED, TRRUST; PMID 12355087, 12403781, 15016801
- GGPS1: DoRothEA, PAZAR; PMID 21394211
- C1orf141: DoRothEA, PAZAR; PMID 21394211
- GLS2: CollecTRI, ExTRI, GEREDB, SIGNOR; PMID 20351271, 20378837, 22307140, 24330717
- MDM4: CollecTRI, DoRothEA, DoRothEA-A, ExTRI, HOCOMOCO, JASPAR, PAZAR, ReMap, RegNetwork, TRED, TRRUST; PMID 10469568, 16492744, 17510313, 18172009, 18336191, 19521340, 20036872, 20080970 and 7 more
- CAPN2: DoRothEA, PAZAR, ReMap; PMID 21394211
- DSTYK: DoRothEA, PAZAR; PMID 21394211
- CASQ2: DoRothEA, PAZAR; PMID 21394211
- EPHA2 (EPH receptor A2): CollecTRI, DoRothEA, DoRothEA-A, DoRothEA-reviews, ExTRI, PAZAR, ReMap, RegNetwork, TFactS, TRED, TRRUST; PMID 11641774, 17050670, 21394211, 23518503
- DNMT1: ARACNe-GTEx, CollecTRI, DoRothEA, ExTRI, NTNU.Curated, TRRUST; PMID 14583449, 18038118, 18555750, 20570896, 21478913
- APCS: CollecTRI, DoRothEA, RegNetwork, TFactS, TRED, TRRUST; PMID 15378026
- DDB2: CollecTRI, DoRothEA, DoRothEA-reviews, ExTRI, GEREDB, KEGG, KEGG-MEDICUS, PAZAR, ReMap, RegNetwork, TFactS, TRED, TRRUST; PMID 11971958, 12170778, 12509284, 12771027, 12967652, 15856024, 15927209, 16357511 and 1 more
- PYHIN1: CollecTRI, DoRothEA, ExTRI, PAZAR; PMID 16479015, 21394211
- ADGRB1: CollecTRI, DoRothEA, DoRothEA-reviews, GEREDB, KEGG, ReMap, RegNetwork, TRED, TRRUST; PMID 10945020, 11875720, 20351806
- SLC7A11: KEGG
- TRDMT1: CollecTRI, DoRothEA, HTRI, HTRIdb; PMID 16980608
- REXO4: ARACNe-GTEx, CollecTRI, DoRothEA, HTRI, HTRIdb; PMID 16980608
- ZNF215 (zinc finger protein 215): CollecTRI, DoRothEA, HTRI, HTRIdb; PMID 16980608
- PTPN13: CollecTRI, DoRothEA, ExTRI, GEREDB, RegNetwork, TRED, TRRUST; PMID 11696979, 12459463
- WNT9A (Wnt family member 9A): DoRothEA, PAZAR; PMID 21394211
- EGR1: CollecTRI, DoRothEA, ExTRI, NTNU.Curated, RegNetwork, TRED, TRRUST; PMID 15548700, 16990849, 20190820
- BRCA1: ARACNe-GTEx, CollecTRI, DoRothEA, ExTRI, GEREDB, RegNetwork, TFactS, TRED, TRRUST; PMID 10597265, 10884389, 11003642, 11295099, 11384963, 11431698, 11782367, 12024039 and 15 more
- LAPTM5: DoRothEA, PAZAR; PMID 21394211
- FRMD5: CollecTRI, DoRothEA, ExTRI, PAZAR, TRRUST; PMID 19139068
- VAV3 (vav guanine nucleotide exchange factor 3): DoRothEA, HOCOMOCO, JASPAR, PAZAR; PMID 21394211
- PLXNA2: DoRothEA, PAZAR, ReMap; PMID 21394211
- PLPP3: DoRothEA, PAZAR; PMID 21394211
- MLH1: ARACNe-GTEx, CollecTRI, DoRothEA, DoRothEA-A, DoRothEA-reviews, SIGNOR; PMID 15781865, 18431400
- FOXO6: DoRothEA, PAZAR; PMID 21394211
- SLC30A1: DoRothEA, PAZAR; PMID 21394211
- GPNMB: CollecTRI, DoRothEA, DoRothEA-A, ExTRI, GEREDB, HTRI, HTRIdb, TRRUST; PMID 15684612, 17845721
- CITED4: DoRothEA, PAZAR; PMID 21394211
- FNDC7: DoRothEA, PAZAR; PMID 21394211
- GNG12 (G protein subunit gamma 12): DoRothEA, PAZAR; PMID 21394211
- RPH3AL: CollecTRI, DoRothEA, HTRI, HTRIdb; PMID 16980608
- GLI2: CollecTRI, DoRothEA, TRRUST; PMID 18813803
- SGIP1: CollecTRI, DoRothEA, ExTRI, PAZAR; PMID 10516715, 21394211
- SLC2A1: CollecTRI, DoRothEA, DoRothEA-A, ExTRI, GEREDB, NTNU.Curated, PAZAR, SIGNOR, TRRUST; PMID 15059920, 20729871, 21394211, 21862591, 22483234, 27692180
- RACK1: CollecTRI, DoRothEA, HTRI, HTRIdb; PMID 16980608
- PPM1J: CollecTRI, DoRothEA, DoRothEA-A, DoRothEA-reviews, PAZAR; PMID 18431400, 21394211
- PRG3: CollecTRI, DoRothEA, KEGG, RegNetwork, TRED, TRRUST; PMID 12135761
- KCNK2: DoRothEA, PAZAR; PMID 21394211
- NIPAL3: DoRothEA, PAZAR; PMID 21394211
- NGF (nerve growth factor): CollecTRI, DoRothEA, ExTRI, PAZAR; PMID 10219080, 16729028, 21394211
- CARM1: ARACNe-GTEx, CollecTRI, DoRothEA, ExTRI, TRRUST; PMID 15186775, 20462455, 21191649
- BCL2: CollecTRI, DoRothEA, ExTRI, KEGG, NTNU.Curated, RegNetwork, SIGNOR, TFactS, TRED, TRRUST; PMID 10037739, 10329733, 10744634, 10953306, 11193470, 11313951, 11713302, 11782367 and 33 more
- MRPL27: ARACNe-GTEx, CollecTRI, DoRothEA, DoRothEA-A, HTRI, HTRIdb, PAZAR; PMID 16980608
- PEX11B: ARACNe-GTEx, DoRothEA, PAZAR; PMID 21394211
- RAD51B: CollecTRI, DoRothEA, GEREDB, PAZAR, RegNetwork, TRED, TRRUST; PMID 9878257
- MDM2: CollecTRI, DoRothEA, DoRothEA-A, DoRothEA-reviews, ExTRI, GEREDB, HOCOMOCO, HTRI, HTRIdb, IntAct, KEGG, NTNU.Curated, PAZAR, ReMap, RegNetwork, SIGNOR, TFactS, TRED, TRRUST; PMID 10065155, 10072445, 10208414, 10321740, 10348346, 10469568, 10562557, 10566557 and 192 more
- MACF1 (microtubule actin crosslinking factor 1): DoRothEA, PAZAR, ReMap; PMID 21394211
- PML: CollecTRI, DoRothEA, DoRothEA-reviews, ExTRI, RegNetwork, TFactS, TRED, TRRUST; PMID 14715247, 14992722, 18056437
- HK2: CollecTRI, SIGNOR; PMID 27692180
- PADI4: CollecTRI, DoRothEA, ExTRI, PAZAR; PMID 18499678, 21394211
- GBP5: DoRothEA, PAZAR; PMID 21394211
- POLD1: ARACNe-GTEx, CollecTRI, DoRothEA, ExTRI, GEREDB, RegNetwork, TFactS, TRED, TRRUST; PMID 11375983
- ARL17B: CollecTRI, DoRothEA, HTRI, HTRIdb; PMID 16980608
- NOXA1: CollecTRI, SIGNOR; PMID 19879762
- LY9: DoRothEA, PAZAR; PMID 21394211
- NENF: DoRothEA, PAZAR; PMID 21394211
- GPHRB: CollecTRI, DoRothEA, HTRI, HTRIdb; PMID 16980608
- NR4A3: CollecTRI, SIGNOR; PMID 30455429
- DDB1: ARACNe-GTEx, CollecTRI, DoRothEA, ExTRI, PAZAR, TRRUST; PMID 16357511, 19382146
- XPO1: CollecTRI, DoRothEA, ExTRI, TRRUST; PMID 21683812, 22284678, 24766216
- TSNAX: DoRothEA, PAZAR; PMID 21394211
- EIF4G3: DoRothEA, PAZAR; PMID 21394211
- TRIM33: DoRothEA, PAZAR; PMID 21394211
- SMAD3: CollecTRI, DoRothEA, JASPAR, ReMap, TRRUST; PMID 21900401
- HES2: DoRothEA, PAZAR; PMID 21394211
- MET: CollecTRI, DoRothEA, DoRothEA-reviews, ExTRI, TRRUST; PMID 21831840
- GTSE1: KEGG
- IL23R (interleukin 23 receptor): DoRothEA, PAZAR; PMID 21394211
- TNFRSF10B: CollecTRI, DoRothEA, DoRothEA-A, DoRothEA-reviews, ExTRI, KEGG, ORegAnno, PAZAR, ReMap, RegNetwork, SIGNOR, TFactS, TRED, TRRUST; PMID 10101800, 10597242, 10777207, 10810622, 11139340, 11313989, 11756185, 14585074 and 4 more
- PRKAB1: CollecTRI, DoRothEA, DoRothEA-reviews, ExTRI, HOCOMOCO, JASPAR, RegNetwork, TFactS, TRED, TRRUST; PMID 12771025
- ATF7: CollecTRI, DoRothEA, HTRI, HTRIdb; PMID 16980608
- CTNNB1: CollecTRI, DoRothEA, ExTRI, GEREDB, PAZAR, RegNetwork, TFactS, TRED, TRRUST; PMID 11564862, 18245266, 18372914, 18758483, 19411072, 20064927, 20697347, 20729811 and 2 more
- KBTBD7: CollecTRI, DoRothEA, HOCOMOCO, HTRI, HTRIdb, JASPAR; PMID 16980608
- GADD45G: DoRothEA, KEGG, KEGG-MEDICUS, PAZAR
- UBE2J2: DoRothEA, PAZAR; PMID 21394211
- HIPK2: CollecTRI, DoRothEA, ExTRI, RegNetwork, TRED, TRRUST; PMID 11532197, 11740489, 11925430, 16343438, 17658469, 18336191, 18483253, 18809579 and 3 more
- PTPN14 (protein tyrosine phosphatase non-receptor type 14): DoRothEA, PAZAR; PMID 21394211
- PRDX1: ARACNe-GTEx, DoRothEA, PAZAR; PMID 21394211
- ARHGEF19: ARACNe-GTEx, DoRothEA, PAZAR; PMID 21394211
- EIF3B: ARACNe-GTEx, CollecTRI, DoRothEA, HTRI, HTRIdb; PMID 16980608
- GALNT2: DoRothEA, PAZAR; PMID 21394211
- IPO7: CollecTRI, DoRothEA, TRRUST; PMID 22284678
- FOXM1: CollecTRI, DoRothEA, GEREDB, TRRUST; PMID 19749794, 19806025, 21518729
- C1QTNF12: DoRothEA, PAZAR; PMID 21394211
- TBXAS1: CollecTRI, DoRothEA, RegNetwork, SIGNOR, TFactS, TRED, TRRUST; PMID 14586398
- DDAH1: DoRothEA, PAZAR; PMID 21394211
- ST6GALNAC5: DoRothEA, PAZAR; PMID 21394211
- ANKRD45: DoRothEA, PAZAR; PMID 21394211
- SMG7: DoRothEA, PAZAR; PMID 21394211
- HNF4A: CollecTRI, DoRothEA, DoRothEA-A, ExTRI, GEREDB, HTRI, HTRIdb, TRRUST; PMID 11818510, 16895524
- ANTXR1: CollecTRI, DoRothEA, RegNetwork, TRED, TRRUST; PMID 11711532
- ELAPOR1: DoRothEA, HOCOMOCO, JASPAR, PAZAR; PMID 21394211
- SFN (stratifin): CollecTRI, DoRothEA, DoRothEA-A, DoRothEA-reviews, ExTRI, HTRI, HTRIdb, KEGG, RegNetwork, TRED, TRRUST; PMID 10101800, 12447694, 12640112, 17361185, 17404570, 18281511, 22427654
- TSPAN2: DoRothEA, PAZAR; PMID 21394211
- E2F3 (E2F transcription factor 3): CollecTRI, DoRothEA, PAZAR, RegNetwork, TRED, TRRUST; PMID 20428827
- KAZN: DoRothEA, PAZAR, ReMap; PMID 21394211
- UHRF1 (ubiquitin like with PHD and ring finger domains 1): ARACNe-GTEx, CollecTRI, DoRothEA, ExTRI, TRRUST; PMID 18220474, 19501055, 21382456, 23677994
- CLDN20: CollecTRI, DoRothEA, HTRI, HTRIdb; PMID 17404570
- E2F7: CollecTRI, DoRothEA, HOCOMOCO, PAZAR, TRRUST; PMID 22802528
- AJAP1: DoRothEA, PAZAR; PMID 21394211
- EOMES: DoRothEA, ORegAnno; PMID 15843459
- RELA: CollecTRI, DoRothEA, ExTRI, RegNetwork, TRED, TRRUST; PMID 11964305, 15988033, 21887328, 9890939
- MVP: ARACNe-GTEx, CollecTRI, DoRothEA, ExTRI, HTRI, HTRIdb; PMID 19472297
- PATJ: DoRothEA, PAZAR; PMID 21394211
- TERT: CollecTRI, DoRothEA, ExTRI, RegNetwork, TFactS, TRED, TRRUST; PMID 10778946, 11064449, 12807729, 15067344, 15262117, 15371422, 15656906, 15734740 and 5 more
- ELF3: DoRothEA, PAZAR; PMID 21394211
- STAT1: CollecTRI, DoRothEA, RegNetwork, TRED, TRRUST; PMID 12364590
- CASP10: CollecTRI, DoRothEA, DoRothEA-A, DoRothEA-reviews, ExTRI, HTRI, HTRIdb; PMID 14688482
- VCAN: CollecTRI, DoRothEA, DoRothEA-A, DoRothEA-reviews, ExTRI, PAZAR, RegNetwork, SIGNOR, TFactS, TRED, TRRUST; PMID 12438652
- TAF12: ARACNe-GTEx, DoRothEA, PAZAR; PMID 21394211
- RWDD3: DoRothEA, PAZAR; PMID 21394211
- SERTAD1: CollecTRI, DoRothEA, DoRothEA-A, ORegAnno, PAZAR; PMID 15843459
- MGMT: CollecTRI, DoRothEA, ExTRI, GEREDB, RegNetwork, SIGNOR, TRED, TRRUST; PMID 12503076, 17234766, 17564708, 18555750, 19056673, 19531487, 19846904, 20525765 and 3 more
- HRAS: CollecTRI, DoRothEA, DoRothEA-reviews, ExTRI, NTNU.Curated, RegNetwork, TFactS, TRED, TRRUST; PMID 11127813, 21552926, 21552928, 9662334
- ESR1: CollecTRI, DoRothEA, ExTRI, PAZAR, RegNetwork, TRED, TRRUST; PMID 15012604, 19351845, 20696891, 21191649, 21655924
- POGZ: DoRothEA, PAZAR; PMID 21394211
- SUSD4: DoRothEA, PAZAR; PMID 21394211
- RASSF1: CollecTRI, DoRothEA, DoRothEA-A, ExTRI, HTRI, HTRIdb, TRRUST; PMID 21364923, 23038753, 23779024
- IER5: DoRothEA, PAZAR, ReMap; PMID 21394211
- NECTIN4: DoRothEA, PAZAR; PMID 21394211
- CCNB2 (cyclin B2): CollecTRI, DoRothEA, ExTRI, NTNU.Curated, TRRUST; PMID 11071927, 12889596, 20501806, 23187802
